EC 4.2.2.17: inulin fructotransferase (DFA-I-forming) (BRENDA)
Reaction: Produces alpha-D-fructofuranose beta-D-fructofuranose 1,2':2,1'-dianhydride (DFA I) by successively eliminating the diminishing (2->1)-beta-D-fructan (inulin) chain from the terminal D-fructosyl-D-fructosyl disaccharide.
Class: Lyases > Carbon-oxygen lyases > Acting on polysaccharides
Synonyms: EC 2.4.1.200, inulin D-fructosyl-D-fructosyltransferase (1,2':2',1-dianhydride-forming), inulin fructotransferase (depolymerizing, difructofuranose-1,2':2',1-dianhydride-forming), inulin fructotransferase (DFA I-producing), inulin fructotransferase (DFA-I-producing)

Protein:
- Paenarthrobacter ureafaciens, Paenarthrobacter ureafaciens A51-1, Paenarthrobacter ureafaciens a62-1, Streptomyces davaonensis, Streptomyces davaonensis SK39.001 [Haraguchi 2003a, Haraguchi 2003b, Zhu 2016]
- MC12493; Arthrobacter, Arthrobacter MC12493 [Ueda 1994]
- S14-3; Arthrobacter globiformis, Arthrobacter globiformis S14-3 [Haraguchi 1998, Haraguchi 1995, Seki 1989]
- A0A1J4N453; Nocardioides luteus [Cheng 2017]
- A1SCS9; Nocardioides sp., Nocardioides sp. ATCC BAA-499 [Cheng 2017]
- BN159_0187 (K4QSF6); Streptomyces davaonensis [Yu 2017]
- E9URP8; Nocardioidaceae bacterium Broad-1 [Cheng 2017]

Natural substrates and products:
- inulin -> 3 di-D-fructofuranose-1,2':2,1'-dianhydride + ? (product: i.e. DFA I); Arthrobacter globiformis, Arthrobacter globiformis S14-3, Arthrobacter, Arthrobacter MC12493 [Haraguchi 1998, Haraguchi 1995, Ueda 1994, Seki 1989]

Substrates and products:
- no substrate: 1-kestose; Streptomyces davaonensis, Streptomyces davaonensis SK39.001 [Zhu 2016]
- beta-D-fructofuranosyl-(2->1)-beta-D-fructofuranosyl-(2->1)-beta-D-fructofuranosyl-(2->1)-beta-D-fructofuranosyl-(2->1)-alpha-D-glucopyranoside -> di-D-fructofuranose-1,2':2,1'-dianhydride + 1-kestose; Nocardioides luteus, Nocardioides sp., Nocardioidaceae bacterium Broad-1, Nocardioides sp. ATCC BAA-499 [Cheng 2017]
- fructofuranosyl nystose -> di-D-fructofuranose-1,2':2,1'-dianhydride + 1-kestose; Streptomyces davaonensis, Streptomyces davaonensis SK39.001 [Zhu 2016]
- inulin -> 3 di-D-fructofuranose-1,2':2,1'-dianhydride + ?; Paenarthrobacter ureafaciens, Paenarthrobacter ureafaciens A51-1, Paenarthrobacter ureafaciens a62-1 [Haraguchi 2003a, Haraguchi 2003b]
- inulin -> di-D-fructofuranose-1,2':2,1'-dianhydride + 1-kestose + nystose + fructofuranosyl nystose; Streptomyces davaonensis, Streptomyces davaonensis SK39.001 [Zhu 2016]
- inulin -> di-D-fructofuranose-1,2':2,1'-dianhydride + sucrose + 1-kestose; Nocardioides luteus, Nocardioides sp., Nocardioidaceae bacterium Broad-1, Nocardioides sp. ATCC BAA-499 [Cheng 2017]
- nystose -> di-D-fructofuranose-1,2':2,1'-dianhydride + sucrose; Streptomyces davaonensis, Streptomyces davaonensis SK39.001, Nocardioides luteus, Nocardioides sp., Nocardioidaceae bacterium Broad-1, Nocardioides sp. ATCC BAA-499 [Zhu 2016, Cheng 2017]

Activators (+):
- EDTA (slight stimulation); Arthrobacter globiformis [Seki 1989]

Inhibitors (-):
- Co2+ (weak); Arthrobacter globiformis [Seki 1989]
- Cu2+ (weak); Arthrobacter globiformis [Seki 1989]
- Fe3+ (1 mM, strong); Arthrobacter globiformis [Seki 1989]
- Hg2+ (1 mM, strong); Arthrobacter globiformis [Seki 1989]
- Ni2+ (weak); Arthrobacter globiformis [Seki 1989]

KM:
- 2.89 mM for inulin (pH 5.5, 40°C); Streptomyces davaonensis [Zhu 2016]
- 4 mM for inulin (pH 5.5, 45°C); Paenarthrobacter ureafaciens [Haraguchi 2003a]

Specific activity:
- 114 µmol/min/mg (substrae inulin, pH 5.5, 55°C); Nocardioides luteus [Cheng 2017]
- 127 µmol/min/mg; Paenarthrobacter ureafaciens [Haraguchi 2003b]
- 131 µmol/min/mg (substrate inulin, pH 5.5, 50°C); Nocardioides sp. [Cheng 2017]
- 147 µmol/min/mg (substrate inulin, pH 6.0, 45°C); Nocardioidaceae bacterium Broad-1 [Cheng 2017]
- 172 µmol/min/mg; Paenarthrobacter ureafaciens [Haraguchi 2003a]

Localisation:
- extracellular; Arthrobacter globiformis [Haraguchi 1995]

Source tissue:
- culture supernatant; Paenarthrobacter ureafaciens [Haraguchi 2003b]

Variants:
- A257S (mutation of residue in central tunnel, no significant change of temperature stability); Streptomyces davaonensis [Yu 2017]
- A257S/G281S G281S (mutation of residues in central tunnel, increase in temperature stability by 3 degrees); Streptomyces davaonensis [Yu 2017]
- A257T (mutation of residue in central tunnel, 2.8 degrees decrease of temperature stability); Streptomyces davaonensis [Yu 2017]
- D183A (complete loss of activity); Streptomyces davaonensis [Zhu 2016]
- D183N (complete loss of activity); Streptomyces davaonensis [Zhu 2016]
- E194A (complete loss of activity); Streptomyces davaonensis [Zhu 2016]
- E194N (complete loss of activity); Streptomyces davaonensis [Zhu 2016]
- G121A/T122L (148.7% of wild-type activity, about 4.5 degrees increase in temperature stability); Streptomyces davaonensis [Yu 2017]
- G236S/G281S/A257S/T313S/A314S (140.5% of wild-type activity, increase in temperature stability by 3.5 degrees); Streptomyces davaonensis [Yu 2017]
- G281S (mutation of residue in central tunnel, 76% of wild-type activity, increase in temperature stability by 3 degrees); Streptomyces davaonensis [Yu 2017]
- G281T (mutation of residue in central tunnel, no significant change of temperature stability); Streptomyces davaonensis [Yu 2017]
- I80A (11.6% of wild-type activity, about 2 degrees increase in temperature stability); Streptomyces davaonensis [Yu 2017]
- I80E (15.7% of wild-type activity, about 1.5 degrees increase in temperature stability); Streptomyces davaonensis [Yu 2017]
- I80S (41.4% of wild-type activity, about 1 degrees increase in temperature stability); Streptomyces davaonensis [Yu 2017]

Subunits:
- x * 41422, calculated from sequence, x * 41000, SDS-PAGE; Nocardioides luteus [Cheng 2017]
- dimer (2 * 37000, SDS-PAGE); Paenarthrobacter ureafaciens [Haraguchi 2003b]
- dimer (2 * 38000, SDS-PAGE); Paenarthrobacter ureafaciens [Haraguchi 2003a]
- monomer (1 * 40000, gel filtration); Arthrobacter [Ueda 1994]
- monomer (1 * 41499, calculated from sequence, 1 * 41000, SDS-PAGE); Nocardioidaceae bacterium Broad-1 [Cheng 2017]
- monomer (1 * 41971, calculated from sequence, 1 * 42000, SDS-PAGE); Nocardioides sp. [Cheng 2017]
- monomer (1 * 46000, gel filtration); Arthrobacter globiformis [Seki 1989]
- trimer (3 * 40000, SDS-PAGE, 3 * 40769, calculated from sequence); Streptomyces davaonensis [Zhu 2016]

Molecular weight:
- 12500 Da (gel fitration); Streptomyces davaonensis [Zhu 2016]
- 37000 Da (2 * 37000, SDS-PAGE); Paenarthrobacter ureafaciens [Haraguchi 2003b]
- 38000 Da (2 * 38000, SDS-PAGE); Paenarthrobacter ureafaciens [Haraguchi 2003a]
- 39000 Da (SDS-PAGE); Arthrobacter globiformis [Haraguchi 1995]
- 40000 Da (SDS-PAGE and gel filtration); Arthrobacter [Ueda 1994]
- 41600 Da (amino acid analysis); Arthrobacter globiformis [Haraguchi 1995]
- 46000 Da (gel filtration); Arthrobacter globiformis [Haraguchi 1995, Seki 1989]
- 50000 Da (gel filtration); Nocardioides sp. [Cheng 2017]
- 58000 Da (gel filtration); Nocardioidaceae bacterium Broad-1 [Cheng 2017]
- 60000 Da (gel filtration); Paenarthrobacter ureafaciens [Haraguchi 2003b]
- 61000 Da (gel filtration); Paenarthrobacter ureafaciens [Haraguchi 2003a]

pH optimum:
- 5.5; Paenarthrobacter ureafaciens, Streptomyces davaonensis, Nocardioides luteus, Nocardioides sp. [Haraguchi 2003a, Haraguchi 2003b, Zhu 2016, Cheng 2017]
- 6; Arthrobacter, Arthrobacter globiformis, Nocardioidaceae bacterium Broad-1 [Ueda 1994, Seki 1989, Cheng 2017]

pH range:
- 3.5-8 (10% of maximal activity at pH 3.5, 25% of maximal activity at pH 8.0); Arthrobacter globiformis [Seki 1989]
- 4.5-7 (pH 4.5: about 50% of maximal activity, pH 7.0: about 50% of maximal activity); Paenarthrobacter ureafaciens [Haraguchi 2003b]
- 6-6.5 (more than 69% of maximum activity); Streptomyces davaonensis [Zhu 2016]

Temperature optimum:
- 40 °C; Arthrobacter globiformis, Streptomyces davaonensis [Seki 1989, Zhu 2016]
- 45 °C; Paenarthrobacter ureafaciens, Nocardioidaceae bacterium Broad-1 [Haraguchi 2003a, Haraguchi 2003b, Cheng 2017]
- 50 °C; Arthrobacter, Nocardioides sp. [Ueda 1994, Cheng 2017]
- 55 °C; Nocardioides luteus [Cheng 2017]

Temperature range:
- 30 °C (80% of maximal activity at 30°C, 20% of maximal activity at 65°C); Arthrobacter globiformis [Seki 1989]
- 30-60 °C (30°C: about 70% of maximal activity, 60°C: about 45% of maximal activity); Paenarthrobacter ureafaciens [Haraguchi 2003b]
- 30-65 °C (30°C: about 80% of maximal activity); Paenarthrobacter ureafaciens [Haraguchi 2003a]

pH stability:
- 3 (stable at 25°C); Arthrobacter globiformis [Seki 1989]
- 4 (30°C, 30 min., stable); Arthrobacter [Ueda 1994]

Thermal stability:
- 30 °C (stable, rapid inactivation above 80°C); Arthrobacter globiformis [Seki 1989]
- 70 °C (2h, 40% residual activity); Streptomyces davaonensis [Zhu 2016]
- 70 °C (pH 6, 30 min., 80% activity); Arthrobacter [Ueda 1994]
- 72.8 °C (melting temperature of mutant A257T); Streptomyces davaonensis [Yu 2017]
- 75 °C (pH 5.5, 1 h, stable up to); Paenarthrobacter ureafaciens [Haraguchi 2003a]
- 75 °C (pH 5.5, 20 min, stable up to); Paenarthrobacter ureafaciens [Haraguchi 2003b]
- 75.6 °C (melting temperature of wild-type and mutant A257S); Streptomyces davaonensis [Yu 2017]
- 78.8 °C (melting temperature of mutant G236S/G281S/A257S/T313S/A314S); Streptomyces davaonensis [Yu 2017]
- 80 °C (30 min., complete activity loss); Arthrobacter [Ueda 1994]
- 80 °C (pH 5.5, 1 h, about 20% loss of activity); Paenarthrobacter ureafaciens [Haraguchi 2003a]
- 80 °C (pH 5.5, 20 min, complete inactivation); Paenarthrobacter ureafaciens [Haraguchi 2003b]
- 80.1 °C (melting temperature of mutant G121A/T122L); Streptomyces davaonensis [Yu 2017]
- 85 °C (pH 5.5, 1 h, complete inactivation); Paenarthrobacter ureafaciens [Haraguchi 2003a]

Crystal structure:
- homology modelling and molecular docking. Residues D183 and E194 are potential catalytic residues; Streptomyces davaonensis [Zhu 2016]
- molecular modeling of structure; Streptomyces davaonensis [Yu 2017]

Cloning:
- expression in Escherichia coli; Streptomyces davaonensis [Zhu 2016, Yu 2017]
- expression in Escherichia coli MV1184; Arthrobacter globiformis [Haraguchi 1995]

Purification:
- partial; Arthrobacter globiformis [Seki 1989]

Application:
- nutrition (di-D-fructofuranose-1,2':2,1'-dianhydride is expected to be useful as a low-calorie sweetener); Arthrobacter [Ueda 1994]

Names used:
- IFTase; Streptomyces davaonensis [Yu 2017]
- inulin fructotransferase (DFA I-producing); Paenarthrobacter ureafaciens [Haraguchi 2003b]
- NBCG_01407 (locus name); Nocardioidaceae bacterium Broad-1 [Cheng 2017]
- Noca_0068 (locus name); Nocardioides sp. [Cheng 2017]
- UG56_016290 (locus name); Nocardioides luteus [Cheng 2017]

References:
[Haraguchi 1998] Haraguchi, K.; Hayashi, K.; Yanagimoto, M. Cloning of the gene of DFA I oligosaccharide-producing enzyme (1998), Jpn. Agric. Res. Q, 32, 1-5.
[Haraguchi 1995] Haraguchi, K.; Seki, K.; Kishimoto, M.; Nagata, T.; Kasumi, T.; Kainuma, K.; Kobayashi, S. Cloning and nucleotide sequence of the inulin fructotransferase (DFA I-producing) gene of Arthrobacter globiformis S14-3 (1995), Biosci. Biotechnol. Biochem., 59, 1809-1812.
[Ueda 1994] Ueda, M.; Sashida, R.; Morimoto, Y.; Ohkishi, H. Purification of inulin fructotransferase (DFA I-producing) from Arthrobacter sp. MCI2493 and production of DFA I from inulin by the enzyme (1994), Biosci. Biotechnol. Biochem., 58, 574-575.
[Seki 1989] Seki, K.; Haraguchi, K.; Kishimoto, M.; Koboyashi, S.; Kainuma, K. Purification and properties of a novel inulin fructotransferase (DFA I-producing) from Arthrobacter globiformis S14-3 (1989), Agric. Biol. Chem., 53, 2089-2094.
[Haraguchi 2003a] Haraguchi, K.; Yoshida, M.; Ohtsubo, K.i. Purification and properties of a heat-stable inulin fructotransferase from Arthrobacter ureafaciens (2003), Biotechnol. Lett., 25, 1049-1053.
[Haraguchi 2003b] Haraguchi, K.; Yoshida, M.; Yamanaka, T.; Ohtsubo, K.i. Purification and characterization of a heat stable inulin fructotransferase (DFA I-producing) from Arthrobacter pascens a62-1 (2003), Carbohydr. Polym., 53, 501-505.
[Zhu 2016] Zhu, Y.; Yu, S.; Huang, D.; Zhang, T.; Jiang, B.; Mu, W. Identification of a novel DFA I-producing inulin fructotransferase from Streptomyces davawensis (2016), Int. J. Biol. Macromol., 92, 723-730 .
[Yu 2017] Yu, S.; Zhang, Y.; Zhu, Y.; Zhang, T.; Jiang, B.; Mu, W. Improving the catalytic behavior of DFA I-forming inulin fructotransferase from Streptomyces davawensis with site-directed mutagenesis (2017), J. Agric. Food Chem., 65, 7579-7587 .
[Cheng 2017] Cheng, Y.; Yu, S.; Zhu, Y.; Zhang, T.; Jiang, B.; Mu, W. Formation of di-D-fructofuranose-1,2' 2,1'-dianhydride by three novel inulin fructotransferases from the Nocardiaceae family (2017), Process Biochem., 62, 106-113 .